Pathway figure: Neutrophil extracellular traps (NETs) involved in rt-PA-resistant thrombosis
Paper: Targeting Neutrophil Extracellular Traps: A New Strategy for the Treatment of Acute Ischemic Stroke Based on Thrombolysis Resistance. Genquan Huang, et al. Semin Thromb Hemost. 2026 Feb;52(1). PMC12799313, F1
Automatic matches of the figure's words to Homo sapiens gene names (unchecked): HMGB1, MPO, TH

Caption: Mechanisms of neutrophil extracellular traps (NETs) involved in rt-PA-resistant thrombosis. ① Platelets and neutrophils interact through specific ligands and receptors, leading to mutual activation. High mobility group box-1 protein (HMGB1) released by activated platelets binds to the receptor for advanced glycation end products (RAGE) on neutrophils, inducing NETosis. ② NETs damage endothelial cells (Ecs), thereby inducing Ecs to expose collagen and phosphatidylserine (PS) and express tissue factors (TF), which cause platelet aggregation and procoagulant phenotype expression. ③ Activated platelets with a procoagulant phenotype, along with the DNA backbone of NETs, activate factor XII (FXII), initiating the endogenous coagulation pathway. NETs further enhance coagulation by inactivating tissue factor pathway inhibitor (TFPI). ④ Macrophages engulf NETs-induced oxidized low-density lipoprotein (ox-LDL) to form foam cells and develop into atherosclerotic plaques, and NETs aggravate inflammation and endothelial dysfunction by initiating IL-1β/Th17, resulting in unstable plaque rupture and arterial thrombosis. ⑤ NETs provide scaffolds for platelet and erythrocyte aggregation and promote fibrin fiber thickening, thus enhancing thrombus stability. Additionally, NETs stimulate the release of von Willebrand factor (vWF) and PAI-1 from platelets and ECs. Together with the platelets and NETs, this forms a dense shell together with NETs and platelets, ultimately exacerbating thrombolysis resistance (created with Adobe illustrator)
